2-Aminoethylphosphonate <=> Ciliatocholate
KEGG reaction R04252

## Equation
2-Aminoethylphosphonate <=> Ciliatocholate

## Compounds
- 2-Aminoethylphosphonate (C03557, C2H8NO3P)
- Ciliatocholate (C05683, C26H46NO7P)

## Substrate-product pairs
- 2-Aminoethylphosphonate / Ciliatocholate (RC00096)

## Pathways
- Phosphonate and phosphinate metabolism (map00440)

## Comment
- incomplete reaction
